CYP1A1 (Homo sapiens): relations recorded in PathBank
Pathway Commons derived these pairs by rule from the database's reactions. Any PMIDs belong to those reactions, and may not test the pair.

CYP1A1 catalyses a step that follows the step catalysed by CYP19A1 [PMID 9435150, 10910964, 11186135, 15142886, 15377160, 15507517 and 11 more].